# Folic acid analog
KEGG drug group DG01978

Class:
Antineoplastic
DG02018  Antimetabolite

Members:
Dihydrofolate reductase inhibitor
DG00681  Methotrexate
D00142  Methotrexate (JP19/USP/INN)  <JP/US>
D02115  Methotrexate sodium  <US>
D05589  Pralatrexate (JAN/USAN/INN)  <JP/US>
DG01013  Trimetrexate
D06238  Trimetrexate (USAN/INN)
D06239  Trimetrexate glucuronate (USAN)
D03942  Edatrexate (USAN/INN)
D02527  Aminopterin sodium (INN)
D01064  Raltitrexed (JAN/USAN/INN)
Pemetrexed
D07472  Pemetrexed (INN)  <US>
D03828  Pemetrexed disodium (USAN)  <US>
D06503  Pemetrexed sodium hydrate (JAN)  <JP/US>
D10596  Pemetrexed sodium hemipentahydrate (JAN)  <JP/US>
D11352  Pemetrexed tromethamine (USAN)
D13147  Pemetrexed dipotassium heptahydrate  <US>
D04766  Lometrexol sodium (USAN)
D05400  Pelitrexol (USAN/INN)
D05999  Talotrexin ammonium (USAN)
D10803  Plevitrexed (INN)
